Pathway: peptidoglycan biosynthesis
Organism: Azotobacter vinelandii (strain DJ / ATCC BAA-1303)

Class: Cell wall biogenesis

Member: Phospho-N-acetylmuramoyl-pentapeptide-transferase, gene mraY (Avin_13220), UniProt C1DQ96, EC 2.7.8.13
  UDP-N-acetyl-alpha-D-muramoyl-L-alanyl-gamma-D-glutamyl-meso-2,6-diaminopimeloyl-D-alanyl-D-alanine + di-trans,octa-cis-undecaprenyl phosphate = di-trans,octa-cis-undecaprenyl diphospho-N-acetyl-alpha-D-muramoyl-L-alanyl-D-glutamyl-meso-2,6-diaminopimeloyl-D-alanyl-D-alanine + UMP [RHEA:28386]
  Cofactors: Mg(2+)
  Location: Cell inner membrane; Multi-pass membrane protein
  Function: Catalyzes the initial step of the lipid cycle reactions in the biosynthesis of the cell wall peptidoglycan: transfers peptidoglycan precursor phospho-MurNAc-pentapeptide from UDP-MurNAc-pentapeptide onto the lipid carrier undecaprenyl phosphate, yielding undecaprenyl-pyrophosphoryl-MurNAc-pentapeptide, known as lipid I.
  Evidence for the pathway: by sequence model
Member: UDP-N-acetylglucosamine 1-carboxyvinyltransferase, gene murA (Avin_12910), UniProt C1DQ65, EC 2.5.1.7
  phosphoenolpyruvate + UDP-N-acetyl-alpha-D-glucosamine = UDP-N-acetyl-3-O-(1-carboxyvinyl)-alpha-D-glucosamine + phosphate [RHEA:18681]
  Location: Cytoplasm
  Evidence for the pathway: by sequence model
Member: UDP-N-acetylmuramate--L-alanine ligase, gene murC (Avin_13260), UniProt C1DQA0, EC 6.3.2.8
  UDP-N-acetyl-alpha-D-muramate + L-alanine + ATP = UDP-N-acetyl-alpha-D-muramoyl-L-alanine + ADP + phosphate + H(+) [RHEA:23372]
  Location: Cytoplasm
  Evidence for the pathway: by sequence model
Member: UDP-N-acetylglucosamine--N-acetylmuramyl-(pentapeptide) pyrophosphoryl-undecaprenol N-acetylglucosamine transferase, gene murG (Avin_13250), UniProt C1DQ99, EC 2.4.1.227
  di-trans,octa-cis-undecaprenyl diphospho-N-acetyl-alpha-D-muramoyl-L-alanyl-D-glutamyl-meso-2,6-diaminopimeloyl-D-alanyl-D-alanine + UDP-N-acetyl-alpha-D-glucosamine = di-trans,octa-cis-undecaprenyl diphospho-[N-acetyl-alpha-D-glucosaminyl-(1->4)]-N-acetyl-alpha-D-muramoyl-L-alanyl-D-glutamyl-meso-2,6-diaminopimeloyl-D-alanyl-D-alanine + UDP + H(+) [RHEA:31227]
  Location: Cell inner membrane; Peripheral membrane protein; Cytoplasmic side
  Function: Cell wall formation. Catalyzes the transfer of a GlcNAc subunit on undecaprenyl-pyrophosphoryl-MurNAc-pentapeptide (lipid intermediate I) to form undecaprenyl-pyrophosphoryl-MurNAc-(pentapeptide)GlcNAc (lipid intermediate II).
  Evidence for the pathway: by sequence model
